MNXR187456: reaction in the MetaNetX namespace

Reaction: Ceramide (MNXM1105911) + 2 FERRICYTOCHROME-B5 (MNXM726595) + 2 H2O (WATER) = CPD3DJ-82 (MNXM507086) + 2 FERROCYTOCHROME-B5 (MNXM726613) + O2 (MNXM735438)
Not balanced or not checked.
Compounds:
- Ceramide (MNXM1105911; seedM:cpd00167), C19H36NO3*, charge 0, SMILES [*]C(=O)N[C@@H](CO)[C@H](O)/C=C/CCCCCCCCCCCCC
- FERRICYTOCHROME-B5 (MNXM726595; seedM:cpd27029), C34H30FeN4O4*, charge -1, SMILES [*][Fe-]123N4C5=CC6=C(C=C)C(C)=C(C=C7C(C)=C(CCC(=O)[O-])C(=[N+]71)[CH+]C1=C(CCC(=O)[O-])C(C)=C(C=C4C(C=C)=C5C)N12)N63
- H2O (WATER; mnx:WATER), H2O, charge 0, SMILES [H]O[H]
- CPD3DJ-82 (MNXM507086; seedM:cpd26597), C19H38NO3*, charge 0, SMILES [*]C(=O)N[C@@H](CO)[C@H](O)CCCCCCCCCCCCCCC
- FERROCYTOCHROME-B5 (MNXM726613; seedM:cpd27031), C34H30FeN4O4*, charge -2, SMILES [*][Fe-2]123N4C5=CC6=C(C=C)C(C)=C(C=C7C(C)=C(CCC(=O)[O-])C(=[N+]71)[CH+]C1=C(CCC(=O)[O-])C(C)=C(C=C4C(C=C)=C5C)N12)N63
- O2 (MNXM735438; chebi:15379), O2, charge 0, SMILES O=O

The same reaction in each source database:
- ModelSEED rxn47461: O2 + 2 H+ + CPD3DJ-82 + 2 FERROCYTOCHROME-B5 = 2 H2O + Ceramide + 2 FERRICYTOCHROME-B5
